Bromopride (INN)
KEGG drug D07101
Also called: Movipride (TN)

## Properties
- Formula: C14H22BrN3O2
- Exact mass: 343.0895
- Mol weight: 344.25

## Efficacy
- Anti-emetic, Dopamine D2 receptor antagonist

## Targets
- DRD2

## Pathways of the targets
- Neuroactive ligand-receptor interaction (hsa04080)
- Dopaminergic synapse (hsa04728)

## Interactions
- Drug interaction

## Class
- Neuropsychiatric agent
- DG01478  Dopamine antagonist
- DG01474  Dopamine D2-receptor antagonist
- Gastrointestinal agent
- DG01763  Propulsive
- DG01762  Antiemetic
- DG01783  Benzamide type antiemetic

## Classification
- Anatomical Therapeutic Chemical (ATC) classification > A ALIMENTARY TRACT AND METABOLISM > A03 DRUGS FOR FUNCTIONAL GASTROINTESTINAL DISORDERS > A03F PROPULSIVES > A03FA Propulsives > A03FA04 Bromopride
- Drug groups > Neuropsychiatric agent > DG01478  Dopamine antagonist > DG01474  Dopamine D2-receptor antagonist
- Drug groups > Gastrointestinal agent > DG01763  Propulsive
- Drug groups > Gastrointestinal agent > DG01762  Antiemetic > DG01783  Benzamide type antiemetic
- Target-based classification of drugs > G Protein-coupled receptors > Rhodopsin family > Dopamine > DRD2

## Comment
- Benzamide derivative
- ATC code: A03FA04

## Cross-references
- CAS: 4093-35-0
- PubChem: 51091442
- LigandBox: D07101
- NIKKAJI: J8.679G
